Oxidative phosphorylation in Pan troglodytes (Chimpanzee)

Class: Energy metabolism

Member: Cytochrome c oxidase subunit 4 isoform 1, mitochondrial, gene COX4I1, UniProt O46577
  Location: Mitochondrion inner membrane; Single-pass membrane protein
  Function: Component of the cytochrome c oxidase, the last enzyme in the mitochondrial electron transport chain which drives oxidative phosphorylation. The respiratory chain contains 3 multisubunit complexes succinate dehydrogenase (complex II, CII), ubiquinol-cytochrome c oxidoreductase (cytochrome b-c1 complex, complex III, CIII) and cytochrome c oxidase (complex IV, CIV), that cooperate to transfer electrons derived from NADH and succinate to molecular oxygen, creating an electrochemical gradient over the inner membrane that drives transmembrane transport and the ATP synthase. Cytochrome c oxidase is the component of the respiratory chain that catalyzes the reduction of oxygen to water. Electrons originating from reduced cytochrome c in the intermembrane space (IMS) are transferred via the dinuclear copper A center (CU(A)) of subunit 2 and heme A of subunit 1 to the active site in subunit 1, a binuclear center (BNC) formed by heme A3 and copper B (CU(B)). The BNC reduces molecular oxygen to 2 water molecules using 4 electrons from cytochrome c in the IMS and 4 protons from the mitochondrial matrix.
  Evidence for the pathway: by similarity
Member: Cytochrome c oxidase subunit 5A, mitochondrial, gene COX5A, UniProt B0VYX1
  Location: Mitochondrion inner membrane; Peripheral membrane protein; Matrix side
  Function: Component of the cytochrome c oxidase, the last enzyme in the mitochondrial electron transport chain which drives oxidative phosphorylation. The respiratory chain contains 3 multisubunit complexes succinate dehydrogenase (complex II, CII), ubiquinol-cytochrome c oxidoreductase (cytochrome b-c1 complex, complex III, CIII) and cytochrome c oxidase (complex IV, CIV), that cooperate to transfer electrons derived from NADH and succinate to molecular oxygen, creating an electrochemical gradient over the inner membrane that drives transmembrane transport and the ATP synthase. Cytochrome c oxidase is the component of the respiratory chain that catalyzes the reduction of oxygen to water. Electrons originating from reduced cytochrome c in the intermembrane space (IMS) are transferred via the dinuclear copper A center (CU(A)) of subunit 2 and heme A of subunit 1 to the active site in subunit 1, a binuclear center (BNC) formed by heme A3 and copper B (CU(B)). The BNC reduces molecular oxygen to 2 water molecules using 4 electrons from cytochrome c in the IMS and 4 protons from the mitochondrial matrix.
  Evidence for the pathway: by similarity
Member: Cytochrome c oxidase subunit 7C, mitochondrial, gene COX7C, UniProt P60025
  Location: Mitochondrion inner membrane; Single-pass membrane protein
  Function: Component of the cytochrome c oxidase, the last enzyme in the mitochondrial electron transport chain which drives oxidative phosphorylation. The respiratory chain contains 3 multisubunit complexes succinate dehydrogenase (complex II, CII), ubiquinol-cytochrome c oxidoreductase (cytochrome b-c1 complex, complex III, CIII) and cytochrome c oxidase (complex IV, CIV), that cooperate to transfer electrons derived from NADH and succinate to molecular oxygen, creating an electrochemical gradient over the inner membrane that drives transmembrane transport and the ATP synthase. Cytochrome c oxidase is the component of the respiratory chain that catalyzes the reduction of oxygen to water. Electrons originating from reduced cytochrome c in the intermembrane space (IMS) are transferred via the dinuclear copper A center (CU(A)) of subunit 2 and heme A of subunit 1 to the active site in subunit 1, a binuclear center (BNC) formed by heme A3 and copper B (CU(B)). The BNC reduces molecular oxygen to 2 water molecules using 4 electrons from cytochrome c in the IMS and 4 protons from the mitochondrial matrix.
  Evidence for the pathway: by similarity
Member: Cytochrome c oxidase subunit 8A, mitochondrial, gene COX8A, UniProt P60182
  Location: Mitochondrion inner membrane; Single-pass membrane protein
  Function: Component of the cytochrome c oxidase, the last enzyme in the mitochondrial electron transport chain which drives oxidative phosphorylation. The respiratory chain contains 3 multisubunit complexes succinate dehydrogenase (complex II, CII), ubiquinol-cytochrome c oxidoreductase (cytochrome b-c1 complex, complex III, CIII) and cytochrome c oxidase (complex IV, CIV), that cooperate to transfer electrons derived from NADH and succinate to molecular oxygen, creating an electrochemical gradient over the inner membrane that drives transmembrane transport and the ATP synthase. Cytochrome c oxidase is the component of the respiratory chain that catalyzes the reduction of oxygen to water. Electrons originating from reduced cytochrome c in the intermembrane space (IMS) are transferred via the dinuclear copper A center (CU(A)) of subunit 2 and heme A of subunit 1 to the active site in subunit 1, a binuclear center (BNC) formed by heme A3 and copper B (CU(B)). The BNC reduces molecular oxygen to 2 water molecules using 4 electrons from cytochrome c in the IMS and 4 protons from the mitochondrial matrix.
  Evidence for the pathway: by similarity
Member: Cytochrome c oxidase subunit 1, gene MT-CO1, UniProt Q9T9W1, EC 7.1.1.9
  4 Fe(II)-[cytochrome c] + O2 + 8 H(+)(in) => 4 Fe(III)-[cytochrome c] + 2 H2O + 4 H(+)(out) [RHEA:11436]
  Cofactors: heme, Cu cation
  Location: Mitochondrion inner membrane; Multi-pass membrane protein
  Evidence for the pathway: by similarity
